Text mining of the figure suggests these Homo sapiens genes: TBK1, SNAP29, IRF3

Caption: Molecular mechanisms of HBsAg suppression of the IFNβ signaling pathway and triggering of early autophagy. HBsAg targets the kinase domain of TBK1, thereby disrupting the TBK1–IRF3 complex and inhibiting type I interferon production. On the other hand, HBsAg enhances TBK1 dimerization and phosphorylation, which upregulates the phosphorylation of p62 to induce p62-mediated autophagy. Furthermore, HBV infection causes the accumulation of autophagosomes. This is achieved by HBsAg suppressing the SNAP29 promoter activity, which blocks autophagosome–lysosome fusion
Paper: Hepatitis B surface antigen hijacks TANK-binding kinase 1 to suppress type I interferon and induce early autophagy. Chuanjin Luo, et al. Cell Death Dis. 2025 Dec;16(1). PMC12000394, F0
Pathway figure: Molecular mechanisms of HBsAg suppression of the IFNB signaling pathway and triggering of early autophagy
